Type: protein
Organism: Homo sapiens

Targets:
[this protein] up-regulates the activity of Cullin4-RBX1-DDB1 (complex) by binding. PMID 31267705
[this protein] destabilizes MAGEA3 by binding. PMID 31267705
[this protein] destabilizes MAGEA6 by binding. PMID 31267705

Regulator: DCAF12
Identifier: Q5T6F0
Protein name: DDB1- and CUL4-associated factor 12